Endosulfan
Danio rerio, Comparative Toxicogenomics Database, MeSH D004726

Endosulfan results in increased expression of mRNA:
- cyp26c1, dhrs3b, rdh10a (PMID 38237923)
- igfbp1b (PMID 32553615)
- nfe2l2a (PMID 28065758)
- vtg1 (PMID 22351617)

Endosulfan results in decreased expression of mRNA:
- cat, gpx1a, sod1 (PMID 28065758)

Endosulfan results in decreased activity of protein:
- ache (PMID 22459995)

Interactions in context:
- Endosulfan inhibits the reaction [[6-fluorotestosterone co-treated with Norgestrel] binds to and results in increased activity of AR protein] (PMID 33049310)
- Endosulfan binds to and results in increased activity of ESR2B protein (PMID 33049310)

Effects on cell and tissue processes:
- Endosulfan affects larval locomotory behavior (PMID 38237923)
